COG5 (Homo sapiens): relations recorded in Comparative Toxicogenomics Database
This database curates links between chemicals and genes. Its gene-to-gene pairs are inferred by rule, often only because both genes are linked to the same chemical, so the cited papers may not show a direct effect.

COG5 is affected by 17beta-hydroxy-5alpha-androstan-3-one [PMID 29581250]; Arsenic Trioxide [PMID 20458559]; FR900359 [PMID 37730182]; aflatoxin B1 [PMID 30157460]; aristolochic acid A [PMID 33212167]; benzo[a]pyrene [PMID 20106945, 21632981, 22316170, 26238291, 27901495]; bisphenol A [PMID 31601247]; copper(II) sulfate [PMID 19549813]; coumestrol [PMID 19167446]; cyclosporin A [PMID 20106945, 27989131]; decabromodiphenyl ether [PMID 31675489]; dicrotophos [PMID 28302478]; doxorubicin [PMID 29803840]; hydralazine [PMID 17183730]; ivermectin [PMID 32959892]; methylmercury chloride [PMID 27188386]; paracetamol [PMID 21420995]; potassium dichromate [PMID 23718831]; quercetin [PMID 21632981]; sodium arsenite [PMID 33939924]; sunitinib [PMID 31533062]; tert-butyl hydroperoxide [PMID 15336504]; valproic acid [PMID 17183730, 23179753, 27188386, 29154799].
COG5 is in a complex with CAPRIN1.